Regulator: NGF (nerve growth factor)
Species: Homo sapiens
Database: CollecTRI2
Regulator class: other regulator or complex
Content: signed links from curated resources and from text mining of abstracts (ExTRI2); counts in brackets are statements of an increase or a decrease

Activated targets (4):
- CDKN1A (cyclin dependent kinase inhibitor 1A): GOA; PMID 10362258
- CTSS (cathepsin S): GOA
- SCN9A (sodium voltage-gated channel alpha subunit 9): SIGNOR (2 up, 0 down); PMID 24493753
- GCH1 (GTP cyclohydrolase 1): SIGNOR (2 up, 0 down); PMID 16190874
